5-methoxybenzimidazolylcobamide (cpd24099) in ModelSEED biochemistry

formula C71H97CoN18O21P2, charge -2, mass 1316.0; SMILES COc1ccc2c(c1)[n+]1cn2[C@H]2O[C@H](COP(=O)([O-])[O-])[C@@H](OP(=O)([O-])O[C@H](C)CNC(=O)CC[C@@]3(C)C4=C(C)C5=[N+]6C(=CC7=[N+]8C(=C(C)C9=[N+]%10[C@@](C)([C@@H]([C@@H]3CC(N)=O)[N]4[Co-3]68%101[CH2][C@H]1O[C@@H](n3cnc4c(N)ncnc43)[C@H](O)[C@@H]1O)[C@@](C)(CC(N)=O)[C@@H]9CCC(N)=O)[C@@](C)(CC(N)=O)[C@@H]7CCC(N)=O)C(C)(C)[C@@H]5CCC(N)=O)[C@H]2O; InChIKey AOZIWPIWBKOFIH-AQBUFCLLSA-J

Synonyms: 5-methoxybenzimidazolyl cobamide 5'-phosphate; Coalpha-[alpha-(5-methoxybenzimidazolyl)]-Cobeta-adenosylcobamide 5'-phosphate

MetaCyc CPD-13940

Formed in:
- H2O [inside] + ATP [inside] + 5-methoxybenzimidazolylcobamide [outside] => ADP [inside] + Phosphate [inside] + H+ [inside] + 5-methoxybenzimidazolylcobamide [inside] (rxn18672, EC 3.6.3.33)
- Adenosylcobinamide-GDP + 5-methoxybenzimidazole ribotide phosphate <=> H+ + GMP + 5-methoxybenzimidazolylcobamide (rxn44147)
Consumed in:
- H2O + 5-methoxybenzimidazolylcobamide <=> Phosphate + 5-methoxybenzimidazolyl cobamide (rxn46981)